Reaction: [(1->4)-beta-D-glucosyl]n-1-(1->4)-D-glucono-1,5-lactone + a cellodextrin + FERRICYTOCHROME-B5 + H2O = CELLULOSE + Cytochromes-B-Reduced + O2
Not balanced or not checked.
Compounds:
- [(1->4)-beta-D-glucosyl]n-1-(1->4)-D-glucono-1,5-lactone (MNXM163702; metacycM:Cellulose-D-glucono-1-5-lactone), C24H39O20*, charge 0, SMILES [*][C@H]1[C@H](O)[C@@H](O)[C@H](O[C@H]2[C@H](O)[C@@H](O)[C@H](O[C@H]3[C@H](O)[C@@H](O)[C@H](O[C@H]4[C@H](O)[C@@H](O)C(=O)O[C@@H]4CO)O[C@@H]3CO)O[C@@H]2CO)O[C@@H]1CO
- a cellodextrin (MNXM46032; metacycM:Cellodextrins), C24H40O19*2, charge 0, SMILES [*][C@H]1[C@H](O)[C@@H](O)[C@H](O[C@H]2[C@H](O)[C@@H](O)[C@H](O[C@H]3[C@H](O)[C@@H](O)[C@H](O[C@H]4[C@H](O)[C@@H](O)[C@H]([*])O[C@@H]4CO)O[C@@H]3CO)O[C@@H]2CO)O[C@@H]1CO
- FERRICYTOCHROME-B5 (MNXM726595; seedM:cpd27029), C34H30FeN4O4*, charge -1, SMILES [*][Fe-]123N4C5=CC6=C(C=C)C(C)=C(C=C7C(C)=C(CCC(=O)[O-])C(=[N+]71)[CH+]C1=C(CCC(=O)[O-])C(C)=C(C=C4C(C=C)=C5C)N12)N63
- H2O (WATER; mnx:WATER), H2O, charge 0, SMILES [H]O[H]
- CELLULOSE (MNXM497080; seedM:cpd22518), C24H40O19*2, charge 0, SMILES [*][C@H]1[C@H](O)[C@@H](O)[C@H](O[C@H]2[C@H](O)[C@@H](O)[C@H](O[C@H]3[C@H](O)[C@@H](O)[C@H](O[C@H]4[C@H](O)[C@@H](O)[C@H]([*])O[C@@H]4CO)O[C@@H]3CO)O[C@@H]2CO)O[C@@H]1CO
- Cytochromes-B-Reduced (MNXM726612; seedM:cpd26781), C34H30FeN4O4*, charge -2, SMILES [*][Fe-2]123N4C5=CC6=C(C=C)C(C)=C(C=C7C(C)=C(CCC(=O)[O-])C(=[N+]71)[CH+]C1=C(CCC(=O)[O-])C(C)=C(C=C4C(C=C)=C5C)N12)N63
- O2 (MNXM735438; chebi:15379), O2, charge 0, SMILES O=O

The same reaction in each source database:
- ModelSEED: O2 + CELLULOSE + Cytochromes-B-Reduced = H2O + Cellodextrins + FERRICYTOCHROME-B5 + Cellulose-D-glucono-1-5-lactone

Names: lytic cellulose monooxygenase (C1-hydroxylating)
EC numbers: 1.14.99.54 (lytic cellulose monooxygenase (C1-hydroxylating))
Source identifiers: ModelSEED rxn47915
MetaNetX MNXR187713
